2,6-dichloro-3-(glutathion-S-yl)-hydroquinone (cpd34944) in ModelSEED biochemistry

formula C16H18Cl2N3O8S, charge -1, mass 483.299; SMILES [NH3+][C@@H](CCC(=O)N[C@@H](CSc1c(O)cc(Cl)c(O)c1Cl)C(=O)NCC(=O)[O-])C(=O)[O-]; InChIKey MGSQNPUEAQIQMC-YUMQZZPRSA-M

MetaCyc CPD-19761

Formed in:
- H+ + 2,6-Dichlorohydroquinone => GSH + 2,6-dichloro-3-(glutathion-S-yl)-hydroquinone (rxn42547)
- GSH + 2,3,6-Trichlorohydroquinone <=> Cl- + 2,6-dichloro-3-(glutathion-S-yl)-hydroquinone (rxn43710)